MFN2: pathway-derived functional interactions
Reactome functional interaction network. Organism: Homo sapiens.

- MFN2 acts on [catalysis, shared input] RPS27A, UBA52, UBB, UBC, UBE2D2, UBE2D3, UBE2L3, UBE2N, UBE2V1.
- MFN2 is acted on by [catalysis] PINK1.
- MFN2 is functionally linked, without direction, to [same complex, shared input] ATG12, ATG5, ATG9A, MAP1LC3A, MAP1LC3B, OPTN, PRKN, RHOT2, SQSTM1, TBK1.